Data on one enzyme class from the literature (BRENDA)
Reaction: Baicalin + H2O = baicalein + D-glucuronate

Natural substrates and products:
- domination of the glucuronide wogonoside is a characteristic feature of the hairy roots culture, while glucuronide baicalin is predominant in intact plant roots and also in the hairy roots. Alteration in contents of the main flavones in hairy roots culture of the Baikal skullcap during culturing, overview; Scutellaria baicalensis [Dikaya 2018]
- baicalin + H2O -> baicalein + beta-D-glucuronic acid; Scutellaria viscidula [Zhang 2005a]
- baicalin + H2O -> baicalein + D-glucuronate; Mus musculus, Helix pomatia, Scutellaria baicalensis [Shi 2018, Muderrisoglu 2019, Dikaya 2018]
- baicalin + H2O -> baicalein + D-glucuronate (the enzyme prefers baicalin rather than estrone 3-(beta-D-glucuronide), one of the human endogenous steroid hormones); Levilactobacillus brevis, Levilactobacillus brevis FERM BP-4693 [Sakurama 2014]
- wogonoside + H2O -> wogonin + D-glucuronate; Scutellaria baicalensis [Dikaya 2018]

Substrates and products:
- development of a chemically defined medium-based baicalein bioproduction process with a comparable yield compared to complex medium-based ones, detailed overview; Helix pomatia [Muderrisoglu 2019]
- no activity with 4-nitrophenyl beta-D-glucoside; Scutellaria viscidula [Zhang 2005a]
- no activity with 5,6-dihydroxy-4-oxo-2-phenyl-4H-chromen-7-yl beta-D-glucoside, 4-nitrophenyl beta-D-glucuronide and luteolin 3'-O-beta-D-glucuronide; Scutellaria baicalensis, Scutellaria baicalensis Georgi [Morimoto 1995]
- substrate specificity, the enzyme is inactive with other 4-nitrophenyl glycosides, overview; Levilactobacillus brevis, Levilactobacillus brevis FERM BP-4693 [Sakurama 2014]
- the enzyme is not able to cleave the bond between the two glucuronic acid moieties in glycyrrhizin (glycyrrhetic acid 3-O-D-diglucuronide), the enzyme is not capable of hydrolyzing glucosides, luteolin-7-glucoside and apigenin-7-O-glucoside; Scutellaria baicalensis, Scutellaria baicalensis Georg [Ikegami 1995]
- 4-methylumbelliferyl-beta-D-glucuronide + H2O -> 4-methylumbelliferol + D-glucuronate; Scutellaria baicalensis [Dikaya 2018]
- 4-nitrophenyl beta-D-glucuronide + H2O -> 4-nitrophenol + beta-D-glucuronic acid; Scutellaria viscidula, Levilactobacillus brevis [Zhang 2005a, Kim 2009]
- 4-nitrophenyl beta-D-glucuronide + H2O -> 4-nitrophenol + D-glucuronate; Levilactobacillus brevis, Levilactobacillus brevis FERM BP-4693 [Sakurama 2014]
- 4-phenolphthaleinyl beta-D-glucuronide + H2O -> 4-phenolphthalein + beta-D-glucuronic acid; Scutellaria viscidula [Zhang 2005a]
- 5,6,7-trihydroxyflavone-7-beta-D-glucuronide + H2O -> 5,6,7-trihydroxyflavone + D-glucuronate; Escherichia coli [Jiang 2007]
- 5,6,7-trihydroxyflavone-7-O-beta-D-glucuronate + H2O -> 5,6,7-trihydroxyflavone + D-glucuronate (i.e. baicalin. No activity with p-nitrophenyl-beta-D-glucoside. Activity with p-nitrophenyl-beta-D-glucuronide is about 4% of the activity with 5,6-dihydroxy-4-oxo-2-phenyl-4H-chromen-7-yl beta-D-glucopyranosiduronic acid (baicalin), activity with p-phenolphthalein-beta-D-glucuronide is 9.5% of the activity with 5,6-dihydroxy-4-oxo-2-phenyl-4H-chromen-7-yl beta-D-glucopyranosiduronic acid (baicalin); product: i.e. baicalein); Scutellaria viscidula, Scutellaria viscidula Bge [Zhang 2005b]
- 5,6,7-trihydroxyflavone-7-O-beta-D-glucuronate + H2O -> 5,6,7-trihydroxyflavone + D-glucuronate (i.e. baicalin. The enzyme shows more than 20fold higher activity for baicalein 7-O-beta-D-glucuronide as compared with luteolin 3'-O-beta-D-glucuronide; product: i.e. baicalein); Scutellaria baicalensis [Sasaki 2000]
- 5,6,7-trihydroxyflavone-7-O-beta-D-glucuronate + H2O -> 5,6,7-trihydroxyflavone + D-glucuronate (i.e. baicalin; product: i.e. baicalein); Scutellaria baicalensis, Scutellaria baicalensis Georg, Scutellaria baicalensis Georgi [Ikegami 1995, Morimoto 1995]
- 5,7-dihydroxy-6-methoxyflavone-7-O-beta-D-glucuronate + H2O -> 5,7-dihydroxy-6-methoxyflavone + D-glucuronate (i.e. oroxylin 7-O-beta-D-glucuronide, i.e. 5-hydroxy-6-methoxy-4-oxo-2-phenyl-4H-chromen-7-yl beta-D-glucopyranosiduronic acid); Scutellaria baicalensis, Scutellaria baicalensis Georgi [Morimoto 1995]
- 5,7-dihydroxy-8-methoxyflavone-7-O-beta-D-glucuronate + H2O -> 5,7-dihydroxy-8-methoxyflavone + D-glucuronate (i.e. wogonin 7-O-beta-D-glucuronide); Scutellaria viscidula, Scutellaria viscidula Bge [Zhang 2005b]
- 5,7-dihydroxy-8-methoxyflavone-7-O-beta-D-glucuronate + H2O -> 5,7-dihydroxy-8-methoxyflavone + D-glucuronate (i.e. wogonin 7-O-beta-D-glucuronide, i.e. 5-hydroxy-8-methoxy-4-oxo-2-phenyl-4H-chromen-7-yl beta-D-glucopyranosiduronic acid); Scutellaria baicalensis, Scutellaria baicalensis Georg, Scutellaria baicalensis Georgi [Ikegami 1995, Morimoto 1995]
- baicalin + H2O -> baicalein + beta-D-glucuronic acid (best substrate); Scutellaria viscidula [Zhang 2005a]
- baicalin + H2O -> baicalein + D-glucuronate; Escherichia coli [Zhang 2009]
- baicalin + H2O -> baicalein + D-glucuronate (0.15 mM of baicalin is completely transformed into baicalein within 3 h at 37°C, pH 5.0); Levilactobacillus brevis [Kim 2009]
- baicalin + H2O -> baicalein + D-glucuronate (baicalein 7-O-beta-D-glucuronide); Helix pomatia [Muderrisoglu 2019]
- baicalin + H2O -> baicalein + D-glucuronate (the enzyme is strictly glycon-specific but not aglycon-specific); Levilactobacillus brevis, Levilactobacillus brevis FERM BP-4693 [Sakurama 2014]
- estrone 3-(beta-D-glucuronide) + H2O -> estrone + D-glucuronate; Levilactobacillus brevis, Levilactobacillus brevis FERM BP-4693 [Sakurama 2014]
- wogonoside + H2O -> ?; Levilactobacillus brevis [Sakurama 2014]
- wogonoside + H2O -> wogonin + ? (0.125 mM of wogonoside is completely transformed into wogonin within 3 h at 37°C, pH 5.0); Levilactobacillus brevis [Kim 2009]

Metals and ions:
- Ca2+ and Zn2+ have no significant effect on enzyme activity; Scutellaria viscidula [Zhang 2005b]
- Ca2+ (activates 7% at 100 mM); Scutellaria viscidula [Zhang 2005a]
- Mg2+ (activates 26% at 100 mM); Scutellaria viscidula [Zhang 2005a]

Activators (+):
- Mg2+ (50 mM, 1.2 fold activation); Scutellaria viscidula [Zhang 2005b]

Inhibitors (-):
- 2-mercaptoethanol has no influence on activity up to 10 mM; Scutellaria baicalensis [Ikegami 1995]
- Ag+ (0.3 mM, 20-25% inhibition); Scutellaria baicalensis [Ikegami 1995]
- Ca2+ (0.3 mM, about 15% inhibition); Scutellaria baicalensis [Ikegami 1995]
- Ca2+ (the free enzyme activity decreases rapidly and is even totally lost when the Ca2+ concentration is higher than 5 mM); Escherichia coli [Jiang 2007]
- Cu2+ (0.3 mM, 20-25% inhibition); Scutellaria baicalensis [Ikegami 1995]
- Cu2+ (10 mM: 14% inhibition); Scutellaria viscidula [Zhang 2005b]
- Cu2+ (inhibits 29% at 100 mM); Scutellaria viscidula [Zhang 2005a]
- D-glucose (10 mM, 15% inhibition); Scutellaria baicalensis [Ikegami 1995]
- D-glucuronate (10 mM, 15% inhibition); Scutellaria baicalensis [Ikegami 1995]
- D-saccharic acid 1,4-lactone (SAL, a beta-glucuronidase inhibitor); Mus musculus [Shi 2018]
- Fe2+ (inhibits 29% at 1 mM, 71% at 100 mM); Scutellaria viscidula [Zhang 2005a]
- Fe3+ (10 mM: 50% inhibition); Scutellaria viscidula [Zhang 2005b]
- Zn2+ (inhibits 7% at 100 mM); Scutellaria viscidula [Zhang 2005a]

KM:
- 0.0097 mM for 5,6,7-trihydroxyflavone 7-O-beta-D-glucoronate (pH 6.5, 28°C, mutant enzyme E329A); Scutellaria baicalensis [Sasaki 2000]
- 0.0098 mM for 5,6,7-trihydroxyflavone 7-O-beta-D-glucoronate (pH 6.5, 28°C); Scutellaria baicalensis [Morimoto 1995]
- 0.0103 mM for 5,6,7-trihydroxyflavone 7-O-beta-D-glucoronate (pH 6.5, 28°C, mutant enzyme E212A); Scutellaria baicalensis [Sasaki 2000]
- 0.0121 mM for 5,6,7-trihydroxyflavone 7-O-beta-D-glucoronate (pH 6.5, 28°C, wild-type enzyme); Scutellaria baicalensis [Sasaki 2000]
- 0.027 mM for 5,6,7-trihydroxyflavone 7-O-beta-D-glucoronate (pH 6.5, 28°C, mutant enzyme Y281A); Scutellaria baicalensis [Sasaki 2000]
- 0.0307 mM for 5,7-dihydroxy-8-methoxyflavone-7-O-beta-D-glucuronate (pH 6.5, 28°C); Scutellaria baicalensis [Morimoto 1995]
- 0.038 mM for 5,6,7-trihydroxyflavone 7-O-beta-D-glucoronate; Scutellaria baicalensis [Ikegami 1995]
- 0.0391 mM for 5,7-dihydroxy-6-methoxyflavone-7-O-beta-D-glucuronate (pH 6.5, 28°C); Scutellaria baicalensis [Morimoto 1995]
- 0.154 mM for 4-nitrophenyl beta-D-glucuronide (native enzyme, pH 5.0, 37°C); Levilactobacillus brevis [Sakurama 2014]
- 0.156 mM for 4-nitrophenyl beta-D-glucuronide (recombinant His-tagged enzyme, pH 5.0, 37°C); Levilactobacillus brevis [Sakurama 2014]
- 0.19 mM for 5,6,7-trihydroxyflavone-7-beta-D-glucuronide (free enzyme, at pH 7.0 and 37°C); Escherichia coli [Jiang 2007]
- 0.36 mM for 5,6,7-trihydroxyflavone-7-beta-D-glucuronide (calcium alginate-encapsulated enzyme, at pH 7.0 and 37°C); Escherichia coli [Jiang 2007]
- 1.5-2 mM for Baicalin (native enzyme, pH 5.0, 37°C); Levilactobacillus brevis [Sakurama 2014]
- 1.74 mM for Baicalin (recombinant His-tagged enzyme, pH 5.0, 37°C); Levilactobacillus brevis [Sakurama 2014]
- 2.02 mM for wogonoside (recombinant His-tagged enzyme, pH 5.0, 37°C); Levilactobacillus brevis [Sakurama 2014]

kcat:
- 0.011 s-1 for 5,6,7-trihydroxyflavone 7-O-beta-D-glucoronate (pH 6.5, 28°C, mutant enzyme E329A); Scutellaria baicalensis [Sasaki 2000]
- 0.135 s-1 for 5,6,7-trihydroxyflavone 7-O-beta-D-glucoronate (pH 6.5, 28°C, mutant enzyme E212A); Scutellaria baicalensis [Sasaki 2000]
- 0.77 s-1 for 5,6,7-trihydroxyflavone 7-O-beta-D-glucoronate (pH 6.5, 28°C, mutant enzyme Y281A); Scutellaria baicalensis [Sasaki 2000]
- 18.5 s-1 for Baicalin (recombinant His-tagged enzyme, pH 5.0, 37°C); Levilactobacillus brevis [Sakurama 2014]
- 21.3 s-1 for Baicalin (native enzyme, pH 5.0, 37°C); Levilactobacillus brevis [Sakurama 2014]
- 31.8 s-1 for 4-nitrophenyl beta-D-glucuronide (recombinant His-tagged enzyme, pH 5.0, 37°C); Levilactobacillus brevis [Sakurama 2014]
- 53.7 s-1 for 4-nitrophenyl beta-D-glucuronide (native enzyme, pH 5.0, 37°C); Levilactobacillus brevis [Sakurama 2014]
- 6.37 s-1 for wogonoside (recombinant His-tagged enzyme, pH 5.0, 37°C); Levilactobacillus brevis [Sakurama 2014]
- 639 s-1 for 5,6,7-trihydroxyflavone 7-O-beta-D-glucoronate (pH 6.5, 28°C, wild-type enzyme); Scutellaria baicalensis [Sasaki 2000]

kcat/KM:
- 10.6 mM-1 s-1 for Baicalin (recombinant His-tagged enzyme, pH 5.0, 37°C); Levilactobacillus brevis [Sakurama 2014]
- 13.1 mM-1 s-1 for 5,6,7-trihydroxyflavone 7-O-beta-D-glucoronate (pH 6.5, 28°C, mutant enzyme E212A); Scutellaria baicalensis [Sasaki 2000]
- 14 mM-1 s-1 for Baicalin (native enzyme, pH 5.0, 37°C); Levilactobacillus brevis [Sakurama 2014]
- 2.58 mM-1 s-1 for estrone 3-(beta-D-glucuronide) (recombinant His-tagged enzyme, pH 5.0, 37°C); Levilactobacillus brevis [Sakurama 2014]
- 204 mM-1 s-1 for 4-nitrophenyl beta-D-glucuronide (recombinant His-tagged enzyme, pH 5.0, 37°C); Levilactobacillus brevis [Sakurama 2014]
- 28.5 mM-1 s-1 for 5,6,7-trihydroxyflavone 7-O-beta-D-glucoronate (pH 6.5, 28°C, mutant enzyme Y281A); Scutellaria baicalensis [Sasaki 2000]
- 3.15 mM-1 s-1 for wogonoside (recombinant His-tagged enzyme, pH 5.0, 37°C); Levilactobacillus brevis [Sakurama 2014]
- 348 mM-1 s-1 for 4-nitrophenyl beta-D-glucuronide (native enzyme, pH 5.0, 37°C); Levilactobacillus brevis [Sakurama 2014]
- 4.2 mM-1 s-1 for 5,6,7-trihydroxyflavone 7-O-beta-D-glucoronate (pH 6.5, 28°C, mutant enzyme E329A); Scutellaria baicalensis [Sasaki 2000]
- 52810 mM-1 s-1 for 5,6,7-trihydroxyflavone 7-O-beta-D-glucoronate (pH 6.5, 28°C, wild-type enzyme); Scutellaria baicalensis [Sasaki 2000]

Specific activity:
- 1.284 µmol/min/mg (at 37°C and pH 5.0, using 4-nitrophenyl-beta-D-glucuronide as substrate); Levilactobacillus brevis [Kim 2009]
- 114 µmol/min/mg; Scutellaria baicalensis [Ikegami 1995]
- 173.4 µmol/min/mg; Scutellaria baicalensis [Morimoto 1995]
- 7.57 µmol/min/mg (purified native enzyme, pH 5.0, 37°C, substrate baicalin); Levilactobacillus brevis [Sakurama 2014]
- 9.36 µmol/min/mg; Scutellaria viscidula [Zhang 2005b]
- 9.37 µmol/min/mg (purified enzyme, substrate 4-nitrophenyl beta-D-glucuronide); Scutellaria viscidula [Zhang 2005a]

Function:
- evolution (the enzyme belongs to the glycoside hydrolase family 30, GH30, subfamily 3); Levilactobacillus brevis [Sakurama 2014]
- metabolism (the central precursor metabolite of wogonin and baicalein and their glycosylated forms is chrysin); Scutellaria baicalensis [Dikaya 2018]
- physiological function (relationship between contents of principal flavones in hairy roots of Scutellaria baicalensis with the activity of the beta-glucuronidase (sGUS) enzyme during a culturing cycle. The enzyme activity is characterized by significant and reasonable correlation only with the wogonin contents. The endogenous beta-glucuronidase (sGUS), that catalyzes the cleavage of the glucuronic acid residue from the glycosylated forms of phenolic compounds); Scutellaria baicalensis [Dikaya 2018]
- physiological function (the beta-glucuronidase enzyme is involved in the formation of the more active aglycone flavones in the mdicinal plant. The enzyme activity is characterized by significant correlation only with the wogonin contents, whereas the correlation for the baicalin is insignificant); Scutellaria baicalensis [Dikaya 2018]
- physiological function (the protective effect of baicalin (the main active compound in Scutellariae radix (Huangqin)) against aminoacetophen (APAP or paracetamol)-induced hepatotoxicity is not altered through enzyme inhibition by D-saccharic acid 1.4-lactone. SAL, a beta-glucuronidase inhibitor, strongly decreased the intestinal beta-glucuronidase activity in mice, but the baicalin-provided protection against APAP-induced cytotoxicity in L-02 cells is not altered after the application of SAL, thus protection of baicalin against APAP-induced hepatotoxicity does not require the conversion into its aglycone baicalein); Mus musculus [Shi 2018]

Expression:
- up-regulated (increase in the glucuronidase activity due to mechanical stress (e.g. dissecting roots)); Scutellaria baicalensis [Dikaya 2018]
- up-regulated (increase in the glucuronidase activity during the first weeks of cultivation followed by mechanical stress (e.g. dissecting roots)); Scutellaria baicalensis [Dikaya 2018]

Localisation:
- lysosome; Escherichia coli [Jiang 2007]

Source tissue:
- relationship between contents of principal flavones in hairy roots of Scutellaria baicalensis with the activity of the beta-glucuronidase (sGUS) enzyme during a culturing cycle, overview. The highest contents of aglycones, baicalin and wogonin is observed at the growth days 8, 14, and 71 and reach 45, 41, and 62% (based on the total weight of hairy roots of the Baikal skullcap), correspondingly. Their accumulation is accompanied by increase of the sGUS activity. The enzyme activity is characterized by significant and reasonable correlation only with the wogonin contents; Scutellaria baicalensis [Dikaya 2018]
- callus culture; Scutellaria baicalensis [Morimoto 1995]
- hairy root; Scutellaria baicalensis [Dikaya 2018]
- liver; Mus musculus [Shi 2018]
- root; Scutellaria baicalensis, Scutellaria viscidula [Ikegami 1995, Zhang 2005b, Dikaya 2018]
- root (fresh); Scutellaria viscidula [Zhang 2005a]

Variants:
- E194A (beta-glucuronidase activity of the mutant enzyme with baicalein 7-O-beta-D-glucuronide is 86% of wild-type activity); Scutellaria baicalensis [Sasaki 2000]
- E212A (beta-glucuronidase activity of the mutant enzyme with baicalein 7-O-beta-D-glucuronide is 1.2% of wild-type activity); Scutellaria baicalensis [Sasaki 2000]
- E225A (beta-glucuronidase activity of the mutant enzyme with baicalein 7-O-beta-D-glucuronide is 94% of wild-type activity); Scutellaria baicalensis [Sasaki 2000]
- E272A (beta-glucuronidase activity of the mutant enzyme with baicalein 7-O-beta-D-glucuronide is 70% of wild-type activity); Scutellaria baicalensis [Sasaki 2000]
- E329A (beta-glucuronidase activity of the mutant enzyme with baicalein 7-O-beta-D-glucuronide is 0.3% of wild-type activity); Scutellaria baicalensis [Sasaki 2000]

Subunits:
- x * 56027, calculated from sequence; Scutellaria baicalensis [Sasaki 2000]
- x * 58400, SDS-PAGE; Scutellaria viscidula [Zhang 2005a, Zhang 2005b]
- x * 60000, native enzyme, SDS-PAGE; Levilactobacillus brevis [Sakurama 2014]
- homotetramer (4 * 55000, SDS-PAGE); Scutellaria baicalensis [Morimoto 1995]
- tetramer (4 * 55000, SDS-PAGE); Scutellaria baicalensis [Ikegami 1995]

Molecular weight:
- 200000-220000 Da (gel filtration); Scutellaria baicalensis [Ikegami 1995]
- 230000 Da (gel filtration); Scutellaria baicalensis [Morimoto 1995]
- 290000 Da (gel filtration); Escherichia coli [Jiang 2007]
- 55000 Da (4 * 55000, SDS-PAGE); Scutellaria baicalensis [Ikegami 1995, Morimoto 1995]
- 56027 Da (x * 56027, calculated from sequence); Scutellaria baicalensis [Sasaki 2000]
- 58400 Da (x * 58400, SDS-PAGE); Scutellaria viscidula [Zhang 2005a, Zhang 2005b]
- 60000 Da (x * 60000, native enzyme, SDS-PAGE); Levilactobacillus brevis [Sakurama 2014]
- 71000 Da (recombinant enzyme, SDS-PAGE); Levilactobacillus brevis [Kim 2009]

pH optimum:
- 4.5; Helix pomatia, Scutellaria baicalensis [Muderrisoglu 2019, Dikaya 2018]
- 4.7 (in 50 mM Na-citrate buffer); Scutellaria baicalensis [Ikegami 1995]
- 5; Scutellaria viscidula, Levilactobacillus brevis [Zhang 2005a, Zhang 2005b, Kim 2009]
- 5 (assay at); Levilactobacillus brevis [Sakurama 2014]
- 6-7; Scutellaria baicalensis [Morimoto 1995]
- 6.5 (assay at); Scutellaria baicalensis [Sasaki 2000]
- 7; Escherichia coli [Jiang 2007]
- 7 (for GUS free or encapsulated in biomimetic alginate/protamine/silica capsules); Escherichia coli [Zhang 2009]

pH range:
- 3-7; Scutellaria viscidula [Zhang 2005a]
- 3-7 (pH 3.0: about 50% of maximal activity, pH 7.0: about 65% of maximal activity); Scutellaria viscidula [Zhang 2005b]
- 3.5-7 (activity range, profile overview); Levilactobacillus brevis [Sakurama 2014]
- 4.5 (activity completely disappeares below pH 4.5); Scutellaria baicalensis [Morimoto 1995]

Temperature optimum:
- 28 °C (assay at); Scutellaria baicalensis [Sasaki 2000, Morimoto 1995]
- 37 °C; Levilactobacillus brevis, Helix pomatia, Scutellaria baicalensis [Kim 2009, Muderrisoglu 2019, Dikaya 2018]
- 37 °C (assay at); Levilactobacillus brevis [Sakurama 2014]
- 37 °C (optimal temperature for the conversion of baicalin to baicalein); Escherichia coli [Zhang 2009]
- 40-50 °C; Scutellaria baicalensis [Ikegami 1995]
- 50 °C; Scutellaria viscidula [Zhang 2005a]
- 50-60 °C; Scutellaria viscidula [Zhang 2005b]
- 60 °C; Escherichia coli [Jiang 2007]
- 60 °C (for GUS free or encapsulated in biomimetic alginate/protamine/silica capsules); Escherichia coli [Zhang 2009]

Temperature range:
- 20-70 °C; Scutellaria viscidula [Zhang 2005a]
- 20-80 °C (activity range, profile overview); Levilactobacillus brevis [Sakurama 2014]
- 40-70 °C (40°C: about 60% of maximal activity, 70°C: about 50% of maximal activity); Scutellaria viscidula [Zhang 2005b]

pI:
- 4.8 (isoelectric focusing); Escherichia coli [Jiang 2007]
- 5.4 (chromatofocusing); Scutellaria baicalensis [Ikegami 1995]
- 5.5 (isoelectric focusing); Scutellaria baicalensis [Morimoto 1995]
- 5.52 (calculated from sequence); Scutellaria baicalensis [Sasaki 2000]

pH stability:
- 3 (purified enzyme, inactivation); Levilactobacillus brevis [Sakurama 2014]
- 3.5-9 (purified enzyme, stable at); Levilactobacillus brevis [Sakurama 2014]
- 4 (30 min, about 50% loss of activity); Scutellaria viscidula [Zhang 2005b]
- 4-8 (encapsulated enzyme retains more than 80% of activity after being incubated at pH 4.0-5.0, about 90% activity at pH 6.0, and 100% activity at pH 7.0-8.0. Free enzyme shows no activity at pH 4.0, about 30% activity at pH 6.0, about 80% activity at pH 6.0, 100% activity at pH 7.0, and about 75% activity at pH 8.0); Escherichia coli [Zhang 2009]
- 4-8 (the free enzyme shows no activity at pH 4.0, about 85% relative activity at pH 5.5 and pH 6.5, 100% activity at pH 7.0, about 60% relative activity at pH 7.5, and no activity at pH 8.0 (at 37°C, reaction time 60 min)); Escherichia coli [Jiang 2007]
- 5-5.5 (30 min, stable); Scutellaria viscidula [Zhang 2005b]
- 5-8 (at 37°C, the GUS remains stable for 80 min at pH values ranging from 5.0 to 8.0. Activity decreases quickly above pH 7.0); Levilactobacillus brevis [Kim 2009]
- 6 (30 min, about 35% loss of activity); Scutellaria viscidula [Zhang 2005b]
- 7 (30 min, about 40% of maximal activity); Scutellaria viscidula [Zhang 2005b]

Thermal stability:
- 20-60 °C (purified enzyme, stable at); Levilactobacillus brevis [Sakurama 2014]
- 30-70 °C (compared with the activity after being incubated at 30°C, 92% of activity retained after being incubated at 50°C for encapsulated GUS, whereas 57% of the free GUS activity retained after the same treatment. Encapsulated GUS retains about 20% activity at 60°C and is inactivated at 70°C, while free enzyme is already inactive at 60°C); Escherichia coli [Zhang 2009]
- 30-70 °C (the free enzyme shows about 45% relative activity at 30°C, about 65% relative activity at 40°C, about 80% relative activity at 50°C, 100% activity at 60°C, and about 75% relative activity at 70°C (at pH 7.0, reaction time 40 min)); Escherichia coli [Jiang 2007]
- 50-60 °C (the purified enzyme exhibits a half-life of 1 h at 60°C and more than 2 h at 50°C); Levilactobacillus brevis [Kim 2009]
- 70 °C (30 min, pH 5.0, stable below); Scutellaria viscidula [Zhang 2005b]
- 70 °C (30 min, stable up to); Scutellaria viscidula [Zhang 2005a]
- 70 °C (purified enzyme, inactivation); Levilactobacillus brevis [Sakurama 2014]
- 80 °C (inactivation); Scutellaria viscidula [Zhang 2005a]

Stability:
- no appreciable loss in activity is found during 10 repeated reaction cycles of GUS encapsulated in biomimetic alginate/protamine/silica capsules; Escherichia coli [Zhang 2009]
- the calcium alginate-encapsulated GUS retains up to 88% of its free-form activity with an encapsulation efficiency of 77%. Conversion of baicalin by free and calcium alginate-encapsulated GUS results in the baicalein productivities of 80% and 65%, respectively. The calcium alginate-encapsulated GUS shows no appreciable loss in activity after four repeated cycles, and 90% of its initial activity remains after 26-day storage at 4°C; Escherichia coli [Jiang 2007]

Storage:
- -20°C, 10 mM NaH2PO4/Na2HPO4 buffer, 1 mM mercaptoethanol, pH 7.0, 50% glycerol, 2 months, 10-20% loss of activity; Scutellaria baicalensis [Morimoto 1995]
- 4°C, 10 mM NaH2PO4/Na2HPO4 buffer, 1 mM mercaptoethanol, pH 7.0, 50% glycerol, 2 weeks, complete loss of activity; Scutellaria baicalensis [Morimoto 1995]
- 4°C, 30 mM Tris-HCl pH 7.0, 11 days, 26% loss of activity; Escherichia coli [Jiang 2007]
- 4°C, 30 mM Tris-HCl pH 7.0, 5 days, 19% loss of activity; Escherichia coli [Jiang 2007]
- 4°C, free enzyme in 30 mM TrisHCl (pH 7.0), 11 days, about 25% loss of activity; Escherichia coli [Zhang 2009]
- 4°C, free enzyme in 30 mM TrisHCl (pH 7.0), 26 days, 96% loss of activity; Escherichia coli [Zhang 2009]
- 4°C, free enzyme in 30 mM TrisHCl (pH 7.0), 5 days, about 20% loss of activity; Escherichia coli [Zhang 2009]
- 4°C, GUS encapsulated in biomimetic alginate/protamine/silica capsules in 30 mM TrisHCl (pH 7.0), 11 days, no loss of activity; Escherichia coli [Zhang 2009]
- 4°C, GUS encapsulated in biomimetic alginate/protamine/silica capsules in 30 mM TrisHCl (pH 7.0), 26 days, 10% loss of activity; Escherichia coli [Zhang 2009]

Organic solvents:
- dimethyl formamide (enzyme HP-GUS retains its catalytic activity in presence of 5% DMF, which is required in the biotransformation assay due to a low solubility and insolubility problem of baicalin and baicalein at reaction pH 4.5, respectively); Helix pomatia [Muderrisoglu 2019]

Cloning:
- DNA and amino acid sequence determination and analysis, recombinant expression of His-tagged enzyme in Escherichia coli strain Rosetta 2 (DE3); Levilactobacillus brevis [Sakurama 2014]
- expressed in Escherichia coli strain GMS407 (beta-glucuronidase-deficient); Levilactobacillus brevis [Kim 2009]
- expression in Escherichia coli. Escherichia coli having pET28a/sGUS shows much higher beta-glucuronidase activity using baicalein 7-O-beta-D-glucuronide as a substrate than Escherichia coli carrying pET28a. The minor enzyme activity observed in the latter is considered to be due to endogenous beta-glucuronidase; Scutellaria baicalensis [Sasaki 2000]

Purification:
- native enzyme 7.2fold from roots, by ammonium sulfate fractionation and anion exchange chromatography to homogeneity; Scutellaria viscidula [Zhang 2005a]
- Ni-NTA column chromatography; Levilactobacillus brevis [Kim 2009]
- recombinant enzyme; Scutellaria baicalensis [Sasaki 2000]
- recombinant His-tagged enzyme from Escherichia coli strain Rosetta 2 (DE3) by nickel affinity chromatography and dialysis, native enzyme 1800fold from cell-free extract by repeated anion exchange chromatography and gel filtration, followed by dialysis; Levilactobacillus brevis [Sakurama 2014]

Application:
- synthesis (synthesis of baicalein (i.e. 5,6,7-trihydroxy-2-phenyl-4H-chromen-4-one), a main active ingredient of Scutellaria sp. used in traditional Chinese medicine. It is difficult to obtain baicalein directly from skullaps because of its low content); Scutellaria viscidula [Zhang 2005b]
- synthesis (the enzyme can be used for biotransformation of glycone baicalin to more pharmacologically active aglycone baicalein in extracts from Scutellaria baicalensis Georgi plant roots. Development of a chemically defined medium-based baicalein bioproduction process with a comparable yield compared to complex medium-based ones, overview); Helix pomatia [Muderrisoglu 2019]

Enzyme: EC 3.2.1.167: baicalin-beta-D-glucuronidase.
Class: Hydrolases > Glycosylases > Glycosidases, i.e. enzymes that hydrolyse O- and S-glycosyl compounds
Synonyms: baicalin-beta-D-glucuronidase, baicalinase, beta-glucuronidase, EC 3.2.1.31, GUS, HP-GUS, LcGUS30, sGUS
MetaCyc pathways: baicalein degradation (hydrogen peroxide detoxification); baicalein metabolism; wogonin metabolism
Protein:
- Scutellaria viscidula, Escherichia coli, Mus musculus, Helix pomatia [Zhang 2005a, Zhang 2009, Jiang 2007, Shi 2018, Muderrisoglu 2019]
- Bge; Scutellaria viscidula, Scutellaria viscidula Bge [Zhang 2005b]
- Georg; Scutellaria baicalensis, Scutellaria baicalensis Georg [Ikegami 1995]
- Georgi; Scutellaria baicalensis, Scutellaria baicalensis Georgi [Morimoto 1995]
- subsp. coagulans; Levilactobacillus brevis, Levilactobacillus brevis FERM BP-4693 [Sakurama 2014]
- D2DMF3 (strain RO1); Levilactobacillus brevis [Kim 2009]
- SGUS (Q9LRC8); Scutellaria baicalensis [Dikaya 2018]
- SGUS (Q9LRC8) (protein sequence homology shows no significant similarity to the family 2 beta-glucuronidases); Scutellaria baicalensis [Sasaki 2000]
Names used:
- baicalin-beta-D-glucuronidase; Scutellaria viscidula [Zhang 2005a, Zhang 2005b]
- baicalinase; Scutellaria baicalensis [Ikegami 1995, Dikaya 2018]
- beta-glucuronidase; Levilactobacillus brevis, Escherichia coli, Mus musculus, Helix pomatia, Scutellaria baicalensis [Kim 2009, Zhang 2009, Jiang 2007, Shi 2018, Muderrisoglu 2019, Dikaya 2018]
- EC 3.2.1.31; Escherichia coli [Jiang 2007]
- GUS; Levilactobacillus brevis, Escherichia coli, Helix pomatia, Scutellaria baicalensis [Kim 2009, Zhang 2009, Jiang 2007, Muderrisoglu 2019, Dikaya 2018]
- HP-GUS; Helix pomatia [Muderrisoglu 2019]
- LcGUS30; Levilactobacillus brevis [Sakurama 2014]
- sGUS; Scutellaria baicalensis [Sasaki 2000, Dikaya 2018]

References:
[Ikegami 1995] Ikegami, F.; Matsunae, K.; Hisamitsu, M.; Kurihara, T.; Yamamoto, T.; Murakoshi, I. Purification and properties of a plant beta-D-glucuronidase from Scutellaria root (1995), Biol. Pharm. Bull., 18, 1531-1534.
[Sasaki 2000] Sasaki, K.; Taura, F.; Shoyama, Y.; Morimoto, S. Molecular characterization of a vovel beta-glucuronidase from Scutellaria baicalensis Georgi (2000), J. Biol. Chem., 275, 27466-27472.
[Morimoto 1995] Morimoto, S.; Harioka, T.; Shoyama, Y. Purification and characterization of flavone-specific beta-glucuronidase from callus cultures of Scutellaria baicalensis Georgi (1995), Planta, 195, 535-540.
[Zhang 2005a] Zhang, C.; Zhang, Y.; Chen, J.; Liang, X. Purification and characterization of baicalin-b-D-glucuronidase hydrolyzing baicalin to baicalein from fresh roots of Scutellaria viscidula Bge (2005), Process Biochem., 40, 1911-1915.
[Zhang 2005b] Zhang, C.; Zhang, Y.; Chen, J.; Liang, X. Purification and characterization of baicalin-beta-D-glucuronidase hydrolyzing baicalin to baicalein from fresh roots of Scutellaria viscidula Bge (2005), Proc. Biochem., 40, 1911-1915.
[Kim 2009] Kim, H.S.; Kim, J.Y.; Park, M.S.; Zheng, H.; Ji, G.E. Cloning and expression of beta-glucuronidase from Lactobacillus brevis in E. coli and application in the bioconversion of baicalin and wogonoside (2009), J. Microbiol. Biotechnol., 19, 1650-1655.
[Zhang 2009] Zhang, Y.; Wu, H.; Li, L.; Li, J.; Jiang, Z.; Jiang, Y.; Chen, Y. Enzymatic conversion of baicalin into baicalein by beta-glucuronidase encapsulated in biomimetic core-shell structured hybrid capsules (2009), J. Mol. Catal. B, 57, 130-135.
[Jiang 2007] Jiang, Z.; Zhang, Y.; Li, J.; Jiang, W.; Yang, D.; Wu, H. Encapsulation of beta-glucuronidase in biomimetic alginate capsules for bioconversion of baicalin to baicalein (2007), Ind. Eng. Chem. Res., 46, 1883-1890.
[Sakurama 2014] Sakurama, H.; Kishino, S.; Uchibori, Y.; Yonejima, Y.; Ashida, H.; Kita, K.; Takahashi, S.; Ogawa, J. beta-Glucuronidase from Lactobacillus brevis useful for baicalin hydrolysis belongs to glycoside hydrolase family 30 (2014), Appl. Microbiol. Biotechnol., 98, 4021-4032.
[Shi 2018] Shi, L.; Hao, Z.; Zhang, S.; Wei, M.; Lu, B.; Wang, Z.; Ji, L. Baicalein and baicalin alleviate acetaminophen-induced liver injury by activating Nrf2 antioxidative pathway The involvement of ERK1/2 and PKC (2018), Biochem. Pharmacol., 150, 9-23 .
[Muderrisoglu 2019] Muderrisoglu, C.; Yesil-Celiktas, O. High-yield biocatalysis of baicalein 7-O-beta-D-glucuronide to baicalein using soluble Helix pomatia-derived beta-glucuronidase in a chemically defined acidic Medium (2019), Catal. Lett., 149, 1701-1709 .
[Dikaya 2018] Dikaya, V.S.; Solovyeva, A.I.; Sidorov, R.A.; Solovyev, P.A.; Stepanova, A.Y. The relationship between endogenous beta-glucuronidase activity and biologically active flavones-aglycone contents in hairy roots of Baikal skullcap (2018), Chem. Biodivers., 15, e1700409 .